Organism: Gallus gallus

Steps in order:

Step 1. Assembly of telomerase RNP
Equation: 2 TERT + 2 DKC1 + TERC -> telomerase RNP
Location: nucleoplasm
Activators (+): NHP2 (Unknown) | RUVBL1 (RCJMB04_28a17)
The telomerase RNP complex is formed in the nucleoplasm from TERT protein, TERC RNA, and DKC1 (dyskerin) protein. The complex has been identified and its activity demonstrated in chicken cells (Hrdlickova et al. 2006). Its stoichiometry and the presence of DKC1 as a component of the complex are inferred from studies of purified human telomerase RNP (Cohen et al. 2007).
RUVBL1 (pontin) and RUVBL2 (reptin) are found associated with human telomerase RNPs purified from HeLa cells, and activities of these proteins are required for telomerase RNP assembly in vivo (Venteicher et al. 2008). The exact roles of these proteins in the assembly and function of telomerase RNP in vivo remain unclear, however, so the one protein, RUVBL1 (pontin), for which a chicken ortholog has been identified is annotated simply as positively regulating telomerase RNP formation.
NHP2 (NOLA2) is likewise associated with telomerase ribonucleoprotein complexes (Pogacic et al. 2000) and homozygosity for NHP2 mutations is associated with telomerase failure (dyskeratosis congenital) in humans (Vuillamy et al. 2008). The molecular function of NHP2 remains unclear, however, so its chicken ortholog is annotated simply as positively regulating telomerase RNP formation.
The chicken TERC gene has been identified, based on its content of conserved TERC sequence elements (Chen et al. 2000) and the phenotypes of DT40 cells heterozygous for a null allele of the gene (Faure et al. 2008). Both a full-length the chicken TERT mRNA and numerous shorter mRNAs generated by alternative splicing have been described, but only the full-length form encodes a catalytically active protein (Chang and Delaney 2006; Hrdlickova et al. 2006).
Where:
  telomerase RNP = complex of 2 TERT, 2 DKC1, TERC
References, PMID: 16806743, 18358808, 17395830, 11074001, 18523010, 10721988, 16352553, 18308646
Leads to: step 2

Step 2. Recruitment of telomerase RNP to a telomeric chromosome end
Equation: telomerase RNP + polynucleotide -> telomerase RNP:G-strand complex
Location: nucleoplasm
The telomerase RNP complex associates specifically with 3’ G-rich single-stranded ends of linear DNA sequences at telomeres and its RNA component anneals to the chromosomal G-rich DNA. This process has been extensively studied in humans and yeast; the orthologous chicken event is inferred based on data from these other systems.
Where:
  telomerase RNP:G-strand complex = complex of telomerase RNP, polynucleotide
Leads to: step 3

Step 3. Elongation and translocation of the telomeric chromosome end
Equation: dGTP + dCTP + TTP + dATP + telomerase RNP:G-strand complex -> PPi + telomerase RNP:G-strand complex with one added single-stranded repeat
Location: nucleoplasm
Enzyme or catalyst: telomerase RNP:G-strand complex, telomerase activity (EC 2.7.7.49)
TERC directs the sequential addition of nucleotides to the 3' telomeric DNA end. After each addition, the template must move relative to the telomerase active site to bring the next template residue into the active site. The product of these additions and translocations is a chromosomal single-stranded end extended by one repeat unit (complementary to the TERC template sequence), positioned on the template so as to allow repetition of the process. The template region of TERC is perfectly conserved between humans and chickens (Chen et al. 2000). The molecular details of the process have been studied in humans; the orthologous chicken event is inferred from those data.
Where:
  TTP = dTTP(4-)
  telomerase RNP:G-strand complex with one added single-stranded repeat = complex of telomerase RNP, polynucleotide
References, PMID: 10721988
Leads to: step 4

Step 4. Elongation and translocation of the extended telomeric chromosome end
Equation: dGTP + dCTP + TTP + dATP + telomerase RNP:G-strand complex with one added single-stranded repeat -> telomerase RNP:G-strand complex with two added single-stranded repeats + PPi
Location: nucleoplasm
Enzyme or catalyst: telomerase RNP:G-strand complex with one added single-stranded repeat, telomerase activity (EC 2.7.7.49)
TERC directs the sequential addition of nucleotides to the 3' end of a chromosomal DNA strand with one added telomere repeat. After each addition, the template must move relative to the telomerase active site to bring the next template residue into the active site. The product of these additions and translocations is a chromosomal single-stranded end extended by two repeat units (each complementary to the TERC template sequence), positioned on the template so as to allow repetition of the process. The template region of TERC is perfectly conserved between humans and chickens (Chen et al. 2000). The molecular details of the process have been studied in humans; the orthologous chicken event is inferred from those data.
Where:
  telomerase RNP:G-strand complex with two added single-stranded repeats = complex of telomerase RNP, polynucleotide
References, PMID: 10721988
Leads to: step 5

Step 5. Dissociation of telomerase RNP from the extended chromosomal end
Equation: telomerase RNP:G-strand complex with two added single-stranded repeats -> polynucleotide + telomerase RNP
Location: nucleoplasm
Activators (+): PIF1
The process by which extension of a telomere is terminated has not been characterized in chicken cells, but is inferred from the human system. Human telomerase RNP has low processivity and can dissociate from the primer after addition of single nucleotides or whole repeat units in vitro. Regulation of this process is not well understood, but PIF1 protein, a helicase, can promote dissociation in vitro and its expression levels are inversely correlated with telomere length in some tissue culture systems (Boule et al. 2005; Zhang et al. 2006). On this basis, PIF1 is annotated here as a positive regulator of telomere – telomerase dissociation.
References, PMID: 16121131, 16522649

Members (6): DKC1, PIF1, RCJMB04_28a17, TERC, TERT, Unknown

Name of the pathway: Assembly of telomerase and telomere extension
Reactome R-GGA-417076; GO: telomere maintenance via telomerase (GO:0007004)

Part of: Telomere maintenance

Telomerase activity has been demonstrated in a variety of chicken cells in vivo and in vitro including primary, differentiated, aging, immortalized and transformed cell types (Taylor and Delany 2000; Swanberg and Delany 2003; O'Hare and Delany 2005; Hrdlickova et al. 2006).
The telomerase ribonucleoprotein complex is formed in the nucleoplasm from the association of TERT and TERC. In human, DKC1 (dyskerin) is also part of the complex, but association of the chicken ortholog with chicken telomerase has not been demonstrated experimentally. The involvement and stoichiometry of DKC1 as a component of the complex in chicken are inferred from studies of purified human telomerase (Cohen et al. 2007).
RUVBL1 (pontin) and RUVBL2 (reptin) are found associated with human telomerase purified from HeLa cells and activities of these proteins are required for telomerase assembly in vitro (Venteicher et al. 2008). Their exact roles in the assembly and function of in vivo telomerase remain unclear. A potential chicken ortholog for RUVBL1 (pontin) has been identified.
NHP2 (NOLA2) is likewise associated with telomerase ribonucleoprotein complexes (Pogacic et al. 2000) and homozygous NHP2 mutations are associated with telomerase failure in humans (Vuillamy et al. 2008). A potential chicken ortholog for NHP2 has been identified.
References, PMID: 18358808, 17395830, 11074001, 14970723, 18523010, 11142683, 16352553, 23598659